RASSF8 (Ras association (RalGDS/AF-6) domain family (N-terminal) member 8)
Signalling relations curated in SPIKE. Organism: Homo sapiens.

- Interacts with: PSMD4 (Y2H) [PMID 16189514, 17145710]; SIAH1 (IP) [PMID 16713569]; TP53BP2 (IP) [PMID 16713569]; RPS14 (IP) [PMID 16713569]; YWHAG (Y2H) [PMID 15324660, 17145710]; FRMD6 (Y2H) [PMID 17145710]